Pathway figure: Combination therapy of melanoma using BRAF, MEK, and immune checkpoint inhibitors
Paper: The evolution of BRAF-targeted therapies in melanoma: overcoming hurdles and unleashing novel strategies. Saber Imani, et al. Front Oncol. 2024;14(NA). PMC11582033, F7
Text mining of the figure suggests these Homo sapiens genes: CTLA4, CD80, CD86, NRAS, PDK1, TH, CD4

Caption: Combination therapy of melanoma using BRAF, MEK, and immune checkpoint inhibitors. (A) In melanoma, triple therapy integrates BRAFi, MEKi, and immune checkpoint inhibitors (ICI) to combat cancer cells via diverse pathways. BRAFi and MEKi disrupt cancer cell signaling, while ICI boosts the anticancer immune system. This strategy enhances treatment efficacy, overcomes resistance, and potentially elevates outcomes for advanced melanoma patients. (B) BRAF mutations in untreated melanoma shape distinct immune environments, marked by reduced CD8+ T cells and elevated CD4+ T cells. Metastatic BRAF-mutant melanomas display elevated CD4+ T and B cells but reduced CD8+ T cells
